# PTAFR-TYK2 complex

Organism: Homo sapiens
Source: CORUM
Cell line: MonoMac cells; COS-7 cells, transfected with human cDNA
Purification: anti tag coimmunoprecipitation; confocal microscopy
Reference: PMID 11309383

Tyk2 constitutively associates with the platelet-activating factor receptor (PAFR; PTAFR) independently of ligand binding. The platelet-activating factor (PAF) induced a rapid tyrosine phosphorylation of the Tyk2 kinase in the monocytic cell lines. PAF-stimulated translocation of STAT1 and STAT3 to the nucleus depends on the presence of Tyk2 (PMID: 11309383).

Subunits (2):
- PTAFR (platelet activating factor receptor): Platelet-activating factor receptor
- TYK2 (tyrosine kinase 2): Non-receptor tyrosine-protein kinase TYK2

Functions: regulation of gene expression; regulation of tyrosine phosphorylation of STAT protein; regulation of receptor signaling pathway via JAK-STAT
